Pathway figure: Targeting protein prenylation for cancer therapy
Paper: Targeting protein prenylation for cancer therapy. Norbert Berndt, et al. Nat Rev Cancer. ;11(11):775-791. PMC4037130, Figure 1
Text mining of the figure suggests these Homo sapiens genes: RALGDS, TIAM1, RIN1, PDK1, CDC42, RAC1, RHO, MDM2, BAD, TSC1, TSC2, RHEB

Caption: Active (farnesylated, membrane-bound and GTP-bound) RAS modulates a number of signalling pathways. Oncogenic RAS mutations tend to lock RAS in its GTP-bound state, resulting in constitutive RAS signalling. The major RAS effector pathways are shown. The two best-studied pathways that are activated by RAS are the RAF–MEK–MAPK signalling cascade and the PI3K–AKT pathway. The RAF–MEK–MAPK pathway ultimately activates the ETS family of transcription factors, which induce multiple genes that promote cell cycle progression and cell migration. Likewise, AKT phosphorylates multiple cellular proteins, leading to the inhibition of several tumour suppressors (such as p27, p53, tuberous sclerosis 1 (TSC1), TSC2 and BCL-2 antagonist of cell death (BAD)) or leading to the activation of several oncogene products. RAS also activates other small GTPases such as RALA and RALB, which have recently been shown to mediate RAS transformation in human pancreatic tumours, for example. Farnesyltransferase inhibitors (FTIs) were originally developed to block the function of RAS. However, as numerous studies in vitro and in vivo have shown, their antitumour activity is not correlated to the mutation status of KRAS isoforms. This suggests that the antitumour activity of FTIs relies on blocking the activity of other prenylated proteins. However, the inhibition of RAS protein function may still be important, particularly for tumours with mutant HRAS and tumours addicted to wild-type RAS. CDC42, cell division cycle 42; DAG, diacylglycerol; FOX, forkhead transcription factor; GAP, GTPase-activating protein; GEF, guanine nucleotide exchange factor; IKK, IκB kinase; IP3, inositol-1,4,5-trisphosphate; mTORC, mTOR complex; NF-κB, nuclear factor-κB; PDK1, phosphoinositide-dependent kinase 1; PKC, protein kinase C; PLA, phospholipase A; PLCε, phospholipase Cε; PLD, phospholipase D; RALGDS, RAL guanine nucleotide dissociation stimulator; RHEB, RAS homologue enriched in brain; RIN1, RAS and RAB interactor 1; TIAM1, T cell lymphoma invasion and metastasis 1.
